Tumor-associated-mycobiome regulates the physiological and immune responses of cancer through different signaling pathways
The mycobiome in human cancer: analytical challenges, molecular mechanisms, and therapeutic implications. Ting Ding, et al. Mol Cancer. 2025;24(NA). PMC11734361, F4

Tumor-associated-mycobiome regulates the physiological and immune responses of cancer through different signaling pathways. Dectin-1, Dectin-2, Dectin-3, and Mincle are CLRs that interact with Syk to activate PLCγ and then enhance the function of PKCδ that is critically involved in CARD9 phosphorylation at T231 with the aid of Vav proteins in the coiled-coil domain, allowing the formation of CBM complex (CARD9-BCL10-MALT1). The CBM complex activates NF-κB and MAPK pathways, subsequently increasing inflammatory cytokines production. CARD9 also binds with RAS-GRF-1 and H-RAS to activate ERK pathways. CARD9 can free Rac1 from LyGDI to promote ROS. Fungi induce NLRP3 inflammasome activation in MDSCs via Dectin-3, which depends on glycogen metabolism-dependent glycolysis. Fungi promote transcription of NLRP3, Pro-caspase-1, and IL-1β genes through activation of the JAK-STAT1 signaling pathway, whereas mtROS, as a second activation signal, is required for fungal-induced NLRP3 inflammasome activation. IL-1β production is regulated by two steps: transcription and maturation. Typical NF-κB first induces IL-1β into an inactive precursor called pro-IL-1β, and then pro-IL-1β is cleaved into active IL-1β by active caspase-1. SyK, spleen tyrosine kinase; PLCγ, phosphoinositide phospholipase Cγ; PKCδ, protein kinase Cδ; JAK, Janus kinase; STAT; NF-Κb, nuclear factor-κB; STAT, signal transducer and activator of transcription

Possible Homo sapiens genes, matched automatically to the figure's text: SYK, RAC1, CARD9, NOD2, RASGRF1, HRAS, GIP, PGM1, HK2, JAK1, JAK2, GYS1, BCL10, MALT1, STAT1
